L-methionine biosynthesis via de novo pathway in Bacillus cereus (strain B4264)

Class: Amino-acid biosynthesis

Sub-pathway: L-methionine from L-homocysteine (MetE route)
Step 1 of 1: 5-methyltetrahydropteroyltriglutamate--homocysteine methyltransferase, gene metE (BCB4264_A4108), UniProt B7H8Z2, EC 2.1.1.14
  5-methyltetrahydropteroyltri-L-glutamate + L-homocysteine = tetrahydropteroyltri-L-glutamate + L-methionine [RHEA:21196]
  Cofactors: Zn(2+)
  Function: Catalyzes the transfer of a methyl group from 5-methyltetrahydrofolate to homocysteine resulting in methionine formation.
  Evidence for the pathway: by sequence model

Sub-pathway: O-acetyl-L-homoserine from L-homoserine
Step 1 of 1: Homoserine O-acetyltransferase, gene metAA (BCB4264_A5528), UniProt B7HG67, EC 2.3.1.31
  L-homoserine + acetyl-CoA = O-acetyl-L-homoserine + CoA [RHEA:13701]
  Location: Cytoplasm
  Function: Transfers an acetyl group from acetyl-CoA to L-homoserine, forming acetyl-L-homoserine.
  Evidence for the pathway: by sequence model
